Decreased, 5-HT3
Key event 1401, AOP-Wiki

Level of organisation: Tissue
Upstream events: Increased, extracellular serotonin
Downstream events: Increased, seizure

Part of:
- Serotonin transporter activation to seizure (AOP 223, as key event)